Protein: UBA52 (ubiquitin A-52 residue ribosomal protein fusion product 1)
Organism: Homo sapiens
Source: PhosphoSitePlus regulatory sites
Protein type: Ribosomal; Translation
UniProt: P62987

Modified sites with a known effect (1):
- S65 phosphorylation: DYNIQKEsTLHLVLR | domain ubiquitin | function: molecular association, regulation; protein conformation | process: autophagy, induced | protein binding: UBA52 (disrupted) | note: induces mitophagy | PMID 36205098; 36469690
